Caption: a Glucose is converted to pyruvate via glycolysis. Pyruvate can be transported to the mitochondria through the MPC or reduced to lactate in the cytosol by lactate dehydrogenase (LDH). Inside the mitochondria, pyruvate can either be oxidised to acetyl-CoA by the pyruvate dehydrogenase (PDH) or carboxylated to oxaloacetate by pyruvate carboxylase (PC). Acetyl-CoA and oxaloacetate can enter the TCA cycle and generate the reducing equivalents NADH and FADH2 used by the electron transport chain (ETC) to generate ATP. b Decreased MPC expression alone is sufficient to cause metabolic cardiac remodelling, hypertrophic growth and ultimately heart failure. Mice genetically engineered to have decreased cardiomyocyte MPC1/2 divert glucose into the pentose phosphate pathway that generates five carbon sugars such as ribose 5-phosphate, a precursor for nucleotide synthesis and NADPH, which are necessary for anabolic metabolism and the growth of the myocardium. Shunting of fructose-6P from glycolysis towards the hexosamine biosynthetic pathway generates uridine diphosphate N-acetylglucosamine (UDP-N-GlcNAc) used by glycosyltransferases to transfer N-acetylglucosamine residues to proteins, termed O-GlcNAcylation. Other post-translational modifications are also likely to occur in cells as a result of changes in MPC abundance or activity due to the alterations in the TCA cycle or glycolysis caused by rerouting of pyruvate. ATP levels are maintained in heart with decreased MPC, perhaps because acetyl-CoA derived from ketone bodies is supplied to the TCA cycle, preserving the generation of reducing equivalents necessary for mitochondrial respiration.
Paper: Heart failure—emerging roles for the mitochondrial pyruvate carrier. Mariana Fernandez-Caggiano, et al. Cell Death Differ. 2021 Apr;28(4):1149-1158. PMC8027425, F1
Pathway figure: Heart failure—emerging roles for the mitochondrial pyruvate carrier
